# Importin subunit beta-1 (KPNB1, UniProt Q14974)

Organism: Homo sapiens

## Transport
Sterol regulatory element-binding protein 1: Cytoplasm => Nucleoplasm; transporter in Nuclear Envelope

## Function
Functions in nuclear protein import, either in association with an adapter protein, like an importin-alpha subunit, which binds to nuclear localization signals (NLS) in cargo substrates, or by acting as autonomous nuclear transport receptor. Acting autonomously, serves itself as NLS receptor. Docking of the importin/substrate complex to the nuclear pore complex (NPC) is mediated by KPNB1 through binding to nucleoporin FxFG repeats and the complex is subsequently translocated through the pore by an energy requiring, Ran-dependent mechanism. At the nucleoplasmic side of the NPC, Ran binds to importin-beta and the three components separate and importin-alpha and -beta are re- exported from the nucleus to the cytoplasm where GTP hydrolysis releases Ran from importin. The directionality of nuclear import is thought to be conferred by an asymmetric distribution of the GTP- and GDP-bound forms of Ran between the cytoplasm and nucleus. Mediates autonomously the nuclear import of ribosomal proteins RPL23A, RPS7 and RPL5. Binds to a beta-like import receptor binding (BIB) domain of RPL23A. In association with IPO7 mediates the nuclear import of H1 histone. In vitro, mediates nuclear import of H2A, H2B, H3 and H4 histones. In case of HIV-1 infection, binds and mediates the nuclear import of HIV-1 Rev. Imports PRKCI into the nucleus